Relations of Homo sapiens ANTXR2 in Comparative Toxicogenomics Database, through Pathway Commons
This database curates links between chemicals and genes. Its gene-to-gene pairs are inferred by rule, often only because both genes are linked to the same chemical, so the cited papers may not show a direct effect.

ANTXR2 has its expression controlled by INS [PMID 28628672]; NOG [PMID 27188386]; TGFB1 [PMID 30165855].
ANTXR2 is affected by (-)-demecolcine [PMID 23649840]; 1-nitropyrene [PMID 19041380]; 17beta-estradiol [PMID 20660070, 22574217, 30165855]; 3,4-dichloroaniline [PMID 24172598]; 3-isobutyl-1-methyl-7H-xanthine [PMID 28628672]; Arsenic [PMID 25304211]; Lithium [PMID 21092101]; aflatoxin B1 [PMID 27153756, 30157460]; all-trans-retinoic acid [PMID 33167477]; azathioprine [PMID 22623647]; benzo[a]pyrene [PMID 27901495, 30157460]; benzo[e]pyrene [PMID 30157460]; bisphenol A [PMID 28628672]; bisphenol F [PMID 28628672]; cadmium atom [PMID 24376830]; cadmium dichloride [PMID 26472689]; carbamazepine [PMID 25979313]; cisplatin [PMID 27392435]; copper(II) sulfate [PMID 19549813]; cyclosporin A [PMID 20106945, 21632981]; dexamethasone [PMID 28628672]; diuron [PMID 24172598]; dorsomorphin [PMID 27188386]; entinostat [PMID 26272509, 27188386]; indometacin [PMID 28628672].
ANTXR2 is affected by methapyrilene [PMID 30157460]; methylisothiazolinone [PMID 31629900]; mono(2-ethylhexyl) phthalate [PMID 36695872]; nickel sulfate [PMID 16780908, 22714537]; paracetamol [PMID 21420995, 33387578]; perfluorooctanoic acid [PMID 36326898]; poly(ethylene glycol) [PMID 24888373]; progesterone [PMID 20660070, 20864642, 22238285]; propanal [PMID 26079696]; quercetin [PMID 21632981]; sodium arsenite [PMID 34032870]; sulforaphane [PMID 26833863]; sunitinib [PMID 31533062]; temozolomide [PMID 31758290]; thapsigargin [PMID 22378314]; trichostatin A [PMID 24935251]; urethane [PMID 28818685]; valproic acid [PMID 23179753, 24896083, 24935251, 28001369].